MNXR177007: RXN-7801.c

Reaction: Glucosyl-Ceramides + a sterol = Plant-Ceramides-I + a sterol 3-glucoside
Not balanced or not checked.
Compounds:
- Glucosyl-Ceramides (MNXM525952; seedM:cpd27168), C25H48NO8*, charge 0, SMILES [*]C(=O)N[C@H](CO[C@H]1O[C@@H](CO)[C@H](O)[C@@H](O)[C@H]1O)[C@H](O)CCCCCCCCCCCCCCC
- a sterol (MNXM740643; chebi:15889), C19H31O*, charge 0, SMILES [*]C1CCC2C3CCC4CC(O)CCC4(C)C3CCC12C
- Plant-Ceramides-I (MNXM680676; seedM:cpd27879), C19H38NO3*, charge 0, SMILES [*]C(=O)N[C@@H](CO)[C@H](O)CCCCCCCCCCCCCCC
- a sterol 3-glucoside (MNXM9125; metacycM:O-Glucosylsterols), C25H41O6*, charge 0, SMILES [*]C1CCC2C3CCC4CC(OC5O[C@H](CO)[C@@H](O)[C@H](O)[C@H]5O)CCC4(C)C3CCC12C
EC numbers: 2.4.1.-

The same reaction in each source database:
- ModelSEED rxn24452 (RXN-7801.c): O-Glucosylsterols + Plant-Ceramides-I = Glucosyl-Ceramides + Sterols
- ModelSEED rxn24453 (RXN-7801.v): O-Glucosylsterols + Plant-Ceramides-I = Glucosyl-Ceramides + Sterols
